MNXR185074: Gly-Xaa carboxypeptidase

Reaction: alpha-Amino acid + Peptide-with-C-terminal-Glycine = Peptide-with-penultimate-Glycine + H2O
Not balanced or not checked.
Compounds:
- alpha-Amino acid (MNXM735847; seedM:cpd03077), C2H4NO2*, charge 0, SMILES [*]C([NH3+])C(=O)[O-]
- Peptide-with-C-terminal-Glycine (MNXM744218; seedM:cpd36375), C4H6N2O3*2, charge 0, SMILES [*][NH2+][C@@H]([*])C(=O)NCC(=O)[O-]
- Peptide-with-penultimate-Glycine (MNXM744297; seedM:cpd36807), C6H8N3O4*3, charge 0, SMILES [*][NH2+][C@@H]([*])C(=O)NCC(=O)N[C@@H]([*])C(=O)[O-]
- H2O (WATER; mnx:WATER), H2O, charge 0, SMILES [H]O[H]
EC numbers: 3.4.17.4 (Gly-Xaa carboxypeptidase)

The same reaction in each source database:
- ModelSEED rxn43306: H2O + Peptide-with-penultimate-Glycine = alpha-Amino acid + Peptide-with-C-terminal-Glycine
